Category: Equatorial segment
Organism: Homo sapiens
Source: HPA subcellular, additional location

Members (5):
- CFAP20, CYC1, MAP1B, SPAG17, SPINK2